MNXR171218: malonyl-CoA/(S)-methylmalonyl-CoA:4-nitrobenzoyl-CoA (methyl)malonyltransferase (demethylluteothin-forming)

Reaction: malonyl-CoA + 4 (S)-methylmalonyl-CoA + 8 H(+) + 4 NADPH + 4-nitrobenzoyl-CoA = 5 CO2 + 4 NADP(+) + 6 CoA + demethylluteothin + 3 H2O
Mass and charge balanced.
EC numbers: 2.3.1.289 (aureothin polyketide synthase system)

The same reaction in each source database:
- KEGG R12467 (malonyl-CoA/(S)-methylmalonyl-CoA:4-nitrobenzoyl-CoA (methyl)malonyltransferase (demethylluteothin-forming)): 4-Nitrobenzoyl-CoA + Malonyl-CoA + 4 (S)-Methylmalonyl-CoA + 4 NADPH + 4 H+ <=> Demethylluteothin + 5 CO2 + 6 CoA + 4 NADP+ + 3 H2O
- MetaCyc RXN-20241: 4-nitrobenzoyl-CoA + malonyl-CoA + 4 (S)-methylmalonyl-CoA + 4 NADPH + 9 H+ => demethylluteothin + 5 CO2 + 6 coenzyme A + 4 NADP+ + 3 H2O
- Rhea 58932: 4-nitrobenzoyl-CoA + 4 (S)-methylmalonyl-CoA + malonyl-CoA + 4 NADPH + 8 H(+) = demethylluteothin + 5 CO2 + 4 NADP(+) + 6 CoA + 3 H2O
